Dietary Fats
Macaca fuscata, Comparative Toxicogenomics Database, MeSH D004041

Dietary Fats results in increased expression of mRNA:
- CRP, LTA (PMID 23118937)

Dietary Fats results in decreased expression of mRNA:
- CHRNA7 (PMID 23118937)

Dietary Fats results in increased phosphorylation of protein:
- MAPK8 (PMID 23118937)
